EC 3.2.1.41: pullulanase (BRENDA) (part 4 of 6)
Reaction: (Glcalpha(1-4)Glcalpha(1-4)Glcalpha(1-6))n + H2O = alpha-D-glucopyranosyl-(1-4)-alpha-D-glucopyranosyl-(1-4)-alpha-D-glucopyranose + (Glcalpha(1-4)Glcalpha(1-4)Glcalpha(1-6))n-1

Protein in Bacillus cereus: var. mycoides [Takasaki 1976]; isolated from tapioca soil and mutant NTG04-B4 [Nair 2006]
Natural substrates and products in Bacillus cereus: amylopectin + H2O -> maltooligosaccharides + maltose (branched polysaccharides) [Takasaki 1976]; pullulan + H2O -> maltotriose + ? [Takasaki 1976]
Substrates and products in Bacillus cereus: amylopectin + H2O -> maltooligosaccharides + maltose [Takasaki 1976]; glycogen beta-limit dextrin + H2O -> maltotriose + maltose + maltosetetraose [Takasaki 1976]; pullulan + H2O -> maltotriose + maltose [Nair 2006]
Metals and ions in Bacillus cereus: Mn2+ (most activating at 0.5 mM) [Nair 2006]
Inhibitors (-) in Bacillus cereus: Ag+ [Takasaki 1976]; Fe2+ [Takasaki 1976]; Hg2+ [Takasaki 1976]; p-chloromercuribenzoate [Takasaki 1976]; EDTA has no effect, phenylmethanesulfonyl fluoride has no effect [Nair 2006]
Localisation in Bacillus cereus: extracellular [Takasaki 1976]
Molecular weight in Bacillus cereus: 110000 Da (gel filtration) [Takasaki 1976]
pH optimum in Bacillus cereus: 6 [Takasaki 1976]
pH range in Bacillus cereus: 5-10 [Takasaki 1976]
Temperature optimum in Bacillus cereus: 50 °C [Takasaki 1976]
Temperature range in Bacillus cereus: 60 °C (pullulan) [Takasaki 1976]
pH stability in Bacillus cereus: 5-9 [Takasaki 1976]
Thermal stability in Bacillus cereus: 50 °C (instable above) [Takasaki 1976]
Application in Bacillus cereus: industry (in starch processing industry for the production of sugar syrups, a very effective medium for remarkably improved pullulanase production is designed, a new mutant Bacillus cereus FDTA 13/NTG04-B4 with 2fold increase in pullulanase activity) [Nair 2006]
Names used in Bacillus cereus: pullulanase type II (hydrolyzes (1-6)-alpha-D-glucosidic linkages in pullulan and (1-4)-alpha-linkages in other polysaccharides) [Takasaki 1976]; pullulanase [Nair 2006]; pullulanase type 1 [Nair 2006]

Protein in Bacillus deramificans: studied in [Wu 2010, Wu 2009, Li 2018b]; synthetic construct [Zou 2016]
Substrates and products in Bacillus deramificans: pullulan + H2O -> ? (pullalan synthesized by Aureobasidium pullulans strain AP329 as exopolysaccharide and purified, development of a colorimetric assay method for pullalan quantification, overview) [Wu 2010]; pullulan + H2O -> maltotriose + ? (preparation of maltotriose by hydrolyzing of pullulan with pullulanase, overview) [Wu 2009]; pullulan + H2O -> ? [Zou 2016, Li 2018b]
KM in Bacillus deramificans: for pullulan (Km: 1.01 mg/ml, pH 4.5, 60°C, 60 mM Mg2+) [Zou 2016]; for pullulan (Km: 1.06 mg/ml, pH 4.5, 60°C, without Mg2+) [Zou 2016]
kcat in Bacillus deramificans: 499 s-1 for pullulan (pH 4.5, 60°C, without Mg2+) [Zou 2016]; 3000 s-1 for pullulan (pH 4.5, 60°C, 60 mM Mg2+) [Zou 2016]
Expression in Bacillus deramificans: down-regulated (magnesium ion addition represses transcription of cell wall protein (HWP). Because the pullulanase gene and HWP have identical promoters, pullulanase gene transcription is also inhibited. When cultured in medium without added magnesium ions, Brevibacillus choshinensis mainly produced a thermolabile, inactive form of pullulanase. The addition of magnesium ions leads to the production of a thermostable, active form of pullulanase. When pullulanase is expressed slowly, it tends to fold into an active form) [Zou 2016]
Source tissue in Bacillus deramificans: commercial preparation (recombinant enzyme expressed in Bacillus licheniformis) [Wu 2010]; commercial preparation (recombinant from expression in Bacillus licheniformis) [Wu 2009]
Variants in Bacillus deramificans: D332H/D398Y (mutant enzyme shows remarkable improvement of thermal stability in higher temperature range (above 55 °C). The best temperature of the relative activity moves to 60°C. The activity performance in the middle temperature range (40 to 55°C) is worse than that of the wild type pullulanase) [Li 2018b]; D332H/D398Y/V390N (the activity performance of mutations D332H/D398Y/V390N is better than that of mutations D332H/D398Y/V390S in all temperature range from 40°C to 65°C) [Li 2018b]; D332H/D398Y/V390S (the activity performance of the mutant enzyme is better than the wild pullulanase-BDPulA in all temperature range from 40°C to 65°C. In the temperature range lower than 55°C the activity is worse than mutation V390S alone, and in the temperature range higher than 55°C the activity of the mutant enzyme is worse than the mutation D332H/D398Y, but better than the wild type enzyme and V390S-mutated BDPulA) [Li 2018b]
pH optimum in Bacillus deramificans: 5 (assay at) [Wu 2010]; 5 [Wu 2009]; 4.5 (assay at) [Zou 2016]
Temperature optimum in Bacillus deramificans: 45 °C (assay at) [Wu 2010]; 45 °C [Wu 2009]; 60 °C (assay at) [Zou 2016]
Cloning in Bacillus deramificans: expression in Brevibacillus choshinensis [Zou 2016]
Application in Bacillus deramificans: synthesis (preparation of maltotriose by hydrolyzing of pullulan with pullulanase, optimum conditions are: time 6 h, pH 5.0, temperature 45°C, amount of pullulanase 10 ASPU/g, concentration of pullulan 3% w/v, method, overview) [Wu 2009]
Names used in Bacillus deramificans: BDPulA324 [Li 2018b]; CAC60157 (locus name) [Li 2018b]

Protein in Thermotoga neapolitana: C0LLG9 (type I enzyme) [Kang 2011]
Substrates and products in Thermotoga neapolitana: amylopectin + H2O -> ? [Kang 2011]; glycogen + H2O -> ? [Kang 2011]; no substrate: amylose. Enzyme displays transglycosylation activity, transferring the maltotriosyl residue of pullulan to aesculin by forming alpha-1,6-glucosidic linkages [Kang 2011]; pullulan + H2O -> maltotriose + ? [Kang 2011]; starch + H2O -> ? [Kang 2011]
Activators (+) in Thermotoga neapolitana: 2-mercaptoethanol (1 mM, 131% of initial activity) [Kang 2011]; dithiothreitol (1 mM, 168% of initial activity) [Kang 2011]
Inhibitors (-) in Thermotoga neapolitana: Co2+ (1 mM, 18% residual activity) [Kang 2011]; Cu2+ (1 mM, complete inactivation) [Kang 2011]; Hg2+ (1 mM, complete inactivation) [Kang 2011]; Mn2+ (1 mM, 15% residual activity) [Kang 2011]; not inhibitory: EDTA [Kang 2011]; N-bromosuccinimide (complete inactivation) [Kang 2011]; Ni2+ (1 mM, 18% residual activity) [Kang 2011]; Zn2+ (1 mM, 53% residual activity) [Kang 2011]
Specific activity in Thermotoga neapolitana: 28.7 µmol/min/mg (pH 6.5, 80°C) [Kang 2011]
Post-translational modification in Thermotoga neapolitana: proteolytic modification (sequence contains a 19-residue signal peptide) [Kang 2011]
Subunits in Thermotoga neapolitana: x * 93000, SDS-PAGE [Kang 2011]
Molecular weight in Thermotoga neapolitana: 93000 Da (x * 93000, SDS-PAGE) [Kang 2011]
pH range in Thermotoga neapolitana: 5-7 [Kang 2011]
Temperature optimum in Thermotoga neapolitana: 80 °C [Kang 2011]
Thermal stability in Thermotoga neapolitana: 80 °C (half-life 88 min) [Kang 2011]
Cloning in Thermotoga neapolitana: expression in Escherichia coli [Kang 2011]
Names used in Thermotoga neapolitana: PulA [Kang 2011]

Protein in Sulfolobus acidocaldarius: Saci_1162 (Q4J9M2) [Choi KH 2015]
Substrates and products in Sulfolobus acidocaldarius: amylopectin + H2O -> D-glucose + maltose + maltotriose (the enzyme can degrade both the alpha-1,4 and alpha-1,6-linkages of alpha-glucans) [Choi KH 2015]; glycogen + H2O -> ? (the enzyme can degrade both alpha-1,4 and alpha-1,6-linkages of alpha-glucan) [Choi KH 2015]; the enzyme can degrade both alpha-1,4 and alpha-1,6-linkages of alpha-glucan [Choi KH 2015]; starch + H2O -> D-glucose + maltose + maltotriose (the enzyme can degrade both the alpha-1,4 and alpha-1,6-linkages of alpha-glucans) [Choi KH 2015]
Metals and ions in Sulfolobus acidocaldarius: Co2+ (1 mM CoCl2, slightly enhances activity) [Choi KH 2015]; Mg2+ (1 mM MhCl2, slightly enhances activity) [Choi KH 2015]
Inhibitors (-) in Sulfolobus acidocaldarius: SDS (1%, complete inactivation) [Choi KH 2015]
Function in Sulfolobus acidocaldarius: metabolism (the enzyme is essential for starch metabolism) [Choi KH 2015]
Localisation in Sulfolobus acidocaldarius: membrane [Choi KH 2015]
Subunits in Sulfolobus acidocaldarius: tetramer (4 * 100000, SDS-PAGE) [Choi KH 2015]
Molecular weight in Sulfolobus acidocaldarius: 100000 Da (4 * 100000, SDS-PAGE) [Choi KH 2015]; 435000 Da (gel filtration) [Choi KH 2015]
pH optimum in Sulfolobus acidocaldarius: 3-3.5 (amylolytic activity towards starch) [Choi KH 2015]
pH range in Sulfolobus acidocaldarius: 2-5 (pH 2.0: about 60% of maximal activity, pH 5.0: about 60% of maximal activity, , amylolytic activity toward starch) [Choi KH 2015]
Temperature optimum in Sulfolobus acidocaldarius: 95-105 °C (amylolytic activity toward starch) [Choi KH 2015]
Temperature range in Sulfolobus acidocaldarius: 80-110 °C (80°C: about 55% of maximal activity, 110°C: about 50% of maximal activity, amylolytic activity toward starch) [Choi KH 2015]
pI in Sulfolobus acidocaldarius: 5.3 (calculated from sequence) [Choi KH 2015]
Thermal stability in Sulfolobus acidocaldarius: 90-95 °C (40 h, stable) [Choi KH 2015]; 100 °C (half-life: 2.5 h) [Choi KH 2015]
Cloning in Sulfolobus acidocaldarius: homologously expressed in Sulfolobus acidocaldarius [Choi KH 2015]
Names used in Sulfolobus acidocaldarius: amylopullulanase [Choi KH 2015]; Apu [Choi KH 2015]; Saci_1162 (locus name) [Choi KH 2015]

Protein in unidentified: edible white mushrooms [Shehata 2016]
Substrates and products in unidentified: amylopectin + H2O -> ? (hydrolyzed at 60% compared to pullulan) [Shehata 2016]; glycogen + H2O -> ? (hydrolyzed at 30% compared to pullulan) [Shehata 2016]; pullulan + H2O -> maltotriose + ? [Shehata 2016]; soluble starch + H2O -> ? (hydrolyzed at 80% compared to pullulan) [Shehata 2016]
Metals and ions in unidentified: Ca2+ (0.1 M, 1.4fold activation) [Shehata 2016]; Fe2+ (0.1 M, 1.6fold activation) [Shehata 2016]; Mn2+ (0.1 M, 1.5fold activation) [Shehata 2016]
Activators (+) in unidentified: dithiothreitol (1 M, 1.1fold activation) [Shehata 2016]; EDTA (1 M, 1.3fold activation) [Shehata 2016]
Inhibitors (-) in unidentified: Ag+ (0.1 M, 50% loss of activity) [Shehata 2016]; Hg2+ (0.1 M, 70% loss of activity) [Shehata 2016]; iodoacetate (1 M, 10% loss of activity) [Shehata 2016]; Sodium fluoride (1 M, 10% loss of activity) [Shehata 2016]
KM in unidentified: 0.27 mM for pullulan (pH 6, 40°C) [Shehata 2016]
Subunits in unidentified: x * 112000, SDS-PAGE [Shehata 2016]
Molecular weight in unidentified: 112000 Da (SDS-PAGE) [Shehata 2016]
pH optimum in unidentified: 6 [Shehata 2016]
pH range in unidentified: 5-8 (pH 5.0: about 30% of maximal activity, pH 8.0: about 30% of maximal activity) [Shehata 2016]
Temperature optimum in unidentified: 40 °C [Shehata 2016]
Temperature range in unidentified: 30-70 °C (30°C: about 60% of maximal activity, 70°C: about 40% of maximal activity) [Shehata 2016]
pI in unidentified: 6.2 (isoelectric focusing) [Shehata 2016]
Thermal stability in unidentified: 60 °C (30 min, 50% loss of activity) [Shehata 2016]; 70 °C (45 min, 80% loss of activity) [Shehata 2016]

Protein in Klebsiella pneumoniae: studied in [Pugsley 1986, Michaelis 1985, Yamashita 1992, Mikami 2006]; UNF5023 [Kornacker 1989]
Natural substrates and products in Klebsiella pneumoniae: amylopectin + H2O -> maltooligosaccharides + maltose (branched polysaccharides) [Pugsley 1986, Michaelis 1985, Kornacker 1989, Yamashita 1992]; pullulan + H2O -> maltotriose + ? [Pugsley 1986, Michaelis 1985, Kornacker 1989, Yamashita 1992]
Substrates and products in Klebsiella pneumoniae: amylopectin + H2O -> maltooligosaccharides + maltose [Pugsley 1986, Michaelis 1985, Kornacker 1989, Yamashita 1992]; soluble starch -> maltotriose + maltose [Yamashita 1992]
Inhibitors (-) in Klebsiella pneumoniae: Cu2+ [Yamashita 1992]; Hg2+ [Yamashita 1992]
Localisation in Klebsiella pneumoniae: extracellular [Pugsley 1986]; extracellular (enzyme exits as an cell-surface-bound intermediate prior release into the medium) [Kornacker 1989]
Post-translational modification in Klebsiella pneumoniae: lipoprotein [Pugsley 1986, Yamashita 1992]
Molecular weight in Klebsiella pneumoniae: 115000-116000 Da (mature protein) [Kornacker 1989]; 118000 Da (precursor protein, gel electrophoresis, amino acid analysis) [Kornacker 1989]; 120000 Da (SDS-PAGE) [Yamashita 1992]
pH optimum in Klebsiella pneumoniae: 6 [Yamashita 1992]
pH range in Klebsiella pneumoniae: 4-7.5 [Yamashita 1992]
Temperature optimum in Klebsiella pneumoniae: 60 °C [Yamashita 1992]
Temperature range in Klebsiella pneumoniae: 50-60 °C [Yamashita 1992]
pH stability in Klebsiella pneumoniae: 3-11 [Yamashita 1992]
Thermal stability in Klebsiella pneumoniae: 55 °C [Yamashita 1992]
Crystal structure in Klebsiella pneumoniae: hanging-drop vapour-diffusion method, crystal structure of pullulanase and its complex with glucose, maltose, isomaltose, maltotriose and maltotetraose, 1.7-1.9 A resolution [Mikami 2006]
Cloning in Klebsiella pneumoniae: expression in Escherichia coli [Michaelis 1985, Kornacker 1989, Yamashita 1992]
Names used in Klebsiella pneumoniae: pullulanase type I (hydrolyzes (1-6)-alpha-D-glucosidic linkages in pullulan) [Pugsley 1986, Michaelis 1985, Kornacker 1989]

Protein in Thermus caldophilus: studied in [Kim 1996]
Natural substrates and products in Thermus caldophilus: amylopectin + H2O -> maltooligosaccharides + maltose (branched polysaccharides) [Kim 1996]; pullulan + H2O -> maltotriose + ? [Kim 1996]
Substrates and products in Thermus caldophilus: amylopectin + H2O -> maltooligosaccharides + maltose [Kim 1996]; dextrin + H2O -> maltooligosaccharides + maltose [Kim 1996]; glycogen + H2O -> maltooligosaccharides + maltose [Kim 1996]; soluble starch -> maltotriose + maltose [Kim 1996]
Metals and ions in Thermus caldophilus: Ca2+ [Kim 1996]; Mg2+ [Kim 1996]; Mn2+ [Kim 1996]
Inhibitors (-) in Thermus caldophilus: Cu2+ [Kim 1996]; Cyclodextrins [Kim 1996]; Fe2+ [Kim 1996]; Zn2+ [Kim 1996]
Subunits in Thermus caldophilus: monomer (1 * 65000) [Kim 1996]
Molecular weight in Thermus caldophilus: 65000 Da (gel filtration, SDS-PAGE) [Kim 1996]
pH optimum in Thermus caldophilus: 5.5 [Kim 1996]
Temperature optimum in Thermus caldophilus: 75 °C [Kim 1996]
pH stability in Thermus caldophilus: 3.5-8 (stable at 4°C for 24 h) [Kim 1996]
Thermal stability in Thermus caldophilus: 95 °C (after 30 min, pH 5.5, no loss of activity) [Kim 1996]
Purification in Thermus caldophilus: to homogeneity [Kim 1996]
Names used in Thermus caldophilus: pullulanase type I (hydrolyzes (1-6)-alpha-D-glucosidic linkages in pullulan) [Kim 1996]

Protein in Exiguobacterium sp.: A0A0B5JT51 [Rajaei 2015]
Substrates and products in Exiguobacterium sp.: negligible activity on wheat flour and maltodextrin, no activity on amylose [Rajaei 2015]; potato starch + H2O -> ? (14% of the activity with pullulan) [Rajaei 2015]; pullulan + H2O -> ? [Rajaei 2015]; rice flour + H2O -> ? (15% of the activity with pullulan) [Rajaei 2015]; soluble starch + H2O -> ? (17% of the activity with pullulan) [Rajaei 2015]
Metals and ions in Exiguobacterium sp.: Co2+ (2 mM, 113% of initial activity) [Rajaei 2015]; Mn2+ (2 mM, 143% of initial activity) [Rajaei 2015]
Activators (+) in Exiguobacterium sp.: 2-mercaptoethanol (1% v/v, 149% of initial activity) [Rajaei 2015]; dithiothreitol (0.2% w/v, 147% of initial activity) [Rajaei 2015]
Inhibitors (-) in Exiguobacterium sp.: Cu2+ (2 mM, 79% residual activity) [Rajaei 2015]; enzyme retains 99, 89, and 54% of its activity at 10% concentration of Triton-X100, Tween 20, and SDS, respectively. The enzyme retains 80.4 and 93.7% activity in the presence of commercial detergents Rika (7.5% v/v) and Fadisheh (2.5% w/v), respectively [Rajaei 2015]; Zn2+ (2 mM, 48% residual activity) [Rajaei 2015]
KM in Exiguobacterium sp.: for pullulan (Km value is 2.8 mg/ml, pH 8.5, 45°C) [Rajaei 2015]
kcat in Exiguobacterium sp.: 37 s-1 for pullulan (pH 8.5, 45°C) [Rajaei 2015]
Subunits in Exiguobacterium sp.: x * 110000, SDS-PAGE [Rajaei 2015]
Molecular weight in Exiguobacterium sp.: 110000 Da (x * 110000, SDS-PAGE) [Rajaei 2015]
pH optimum in Exiguobacterium sp.: 8.5 [Rajaei 2015]
pH range in Exiguobacterium sp.: 5-11 (more than 60% of maximum activity) [Rajaei 2015]
Temperature optimum in Exiguobacterium sp.: 45 °C [Rajaei 2015]
Thermal stability in Exiguobacterium sp.: 52 °C (melting temperature) [Rajaei 2015]
Cloning in Exiguobacterium sp.: expression in Escherichia coli and Bacillus subtilis [Rajaei 2015]

Protein in Thermoanaerobacterium saccharolyticum: C5IGQ7 [Lin 2011]
Substrates and products in Thermoanaerobacterium saccharolyticum: amylopectin + H2O -> maltotriose + maltose + ? [Lin 2011]; amylose + H2O -> maltotriose + maltose [Lin 2011]; glycogen + H2O -> maltotriose + maltose [Lin 2011]; the enzyme cleaves both alpha-1,4- and alpha-1,6-glycosidic linkages in starch, pullulan, amylopectin, and other related oligosaccharides [Lin 2011]; pullulan + H2O -> maltotriose + ? [Lin 2011]; soluble starch + H2O -> maltotriose + maltose [Lin 2011]
kcat in Thermoanaerobacterium saccharolyticum: 574.7 s-1 for soluble starch (truncated enzyme form ApuK855, at pH 6.0 and 70°C) [Lin 2011]; 877.9 s-1 for soluble starch (truncated enzyme form ApuM957, at pH 6.0 and 70°C) [Lin 2011]; 1751 s-1 for pullulan (truncated enzyme form ApuM957, at pH 5.0 and 70°C) [Lin 2011]; 1828 s-1 for pullulan (truncated enzyme form ApuK855, at pH 5.0 and 70°C) [Lin 2011]
pH optimum in Thermoanaerobacterium saccharolyticum: 5 (optimum pH for pullulanase activity) [Lin 2011]; 6 (optimum pH for amylase activity) [Lin 2011]
Temperature optimum in Thermoanaerobacterium saccharolyticum: 70 °C [Lin 2011]
Cloning in Thermoanaerobacterium saccharolyticum: expressed in Escherichia coli Rosetta (DE3) pLysS cells [Lin 2011]
Purification in Thermoanaerobacterium saccharolyticum: BD TALON spin column chromatography, gel filtration [Lin 2011]
Names used in Thermoanaerobacterium saccharolyticum: amylopullulanase [Lin 2011]; Apu [Lin 2011]; ApuK885 (truncated enzyme form) [Lin 2011]; ApuM957 (truncated enzyme form) [Lin 2011]; pullulanase type II [Lin 2011]

Protein in Bacillus subtilis: studied in [Malle 2006]; gene amyX [Shim 2009]
Substrates and products in Bacillus subtilis: pullulan + H2O -> maltotriose + ? [Malle 2006]; with glycogen and branched beta-cyclodextrins as substrates, pullulanase shows high-level specificity for the hydrolysis of the outer side chains of glycogen with three to five glucosyl residues. Debranching of the outer side chain of glycogen by pullulanase AmyX [Shim 2009]
KM in Bacillus subtilis: Km-value for pullulan is 1.284 mg/ml [Malle 2006]
kcat in Bacillus subtilis: 79 s-1 for pullulan (pH 5.4) [Malle 2006]
Specific activity in Bacillus subtilis: 24.1 µmol/min/mg [Malle 2006]
Function in Bacillus subtilis: metabolism (the debranching enzyme pullulanase is involved in the carbohydrate metabolism of Bacillus subtilis) [Shim 2009]; physiological function (role of pullulanase in glycogen utilization and the sequential process of glycogen breakdown, overview) [Shim 2009]
Variants in Bacillus subtilis: construction of an amyX knockout strain and a glycogen overproducing glg strain with or without knockdown of amyX. The amyX glg strain accumulates significantly larger amounts of glycogen than the glg mutant, molecular masses of theglycogens, overview. Glycogen samples from the amyX glg strain exhibits average molecular masses two and three times larger, respectively, than that of glycogen from the glg mutant [Shim 2009]
Subunits in Bacillus subtilis: x * 81000, SDS-PAGE [Malle 2006]; x * 81100, calculated from sequence [Malle 2006]
Molecular weight in Bacillus subtilis: 81000 Da (x * 81000, SDS-PAGE) [Malle 2006]; 81100 Da (x * 81100, calculated from sequence) [Malle 2006]
pH optimum in Bacillus subtilis: 6 [Malle 2006]
Temperature optimum in Bacillus subtilis: 40 °C [Malle 2006]
Crystal structure in Bacillus subtilis: hanging dop method, crystals belong to the orthorhombic space group P2(1)2(1)2(1) with unit-cell parameters a = 70.568, b = 127.68, c = 189.25 A. The crystal contains two molecules of pullulanase in the asymmetric unit, with a solvent content of 53.15% [Malle 2006]
Cloning in Bacillus subtilis: overexpression in Escherichia coli [Malle 2006]
Purification in Bacillus subtilis: recombinant [Malle 2006]
Names used in Bacillus subtilis: AmyX [Shim 2009]

Protein in Pullulanibacillus naganoensis: pulB (G9JLV4) [Song 2016, Wang 2018b, Wang 2017]
Substrates and products in Pullulanibacillus naganoensis: pullulan + H2O -> ? [Wang 2018b]
kcat in Pullulanibacillus naganoensis: for pullulan (pH 4.5, 60°C, kcat of wild-type enzyme and mutant enzyme) [Wang 2018b]
kcat/KM in Pullulanibacillus naganoensis: for pullulan (pH 4.5, 60°C, kcat/Km of wild-type enzyme and mutant enzyme) [Wang 2018b]
Localisation in Pullulanibacillus naganoensis: extracellular [Song 2016]
Variants in Pullulanibacillus naganoensis: D787C (higher enzymatic activity than that of wild-type enzyme) [Wang 2018b]; D787C (the enzymatic activity and specific activity of D787C are 1.5fold higher than those of the wild-type. The enzyme shows a 1.8fold increase in kcat and a 1.7-fold increase in kcat/Km. It maintains higher activity compared with that of wild-type enzyme at temperatures over 60°C. Higher acid resistance than wild-type enzyme, maintaining 90% residual activity at pH 4.0) [Wang 2018b]; D787F (higher enzymatic activity than that of wild-type enzyme) [Wang 2018b]; D787N (higher enzymatic activity than that of wild-type enzyme) [Wang 2018b]; the active hydrogen bond network is applied for engineering of pullulanase and improvement of thermal stability and pH-sensitivity of the enzyme [Wang 2017]; N680D (mutation shows positive effects for the hydrolysis reaction of pullulanase) [Wang 2017]; N680D/T477N (mutation improves thermal stability, pH-sensitivity, and catalysis activity of pullulanase) [Wang 2017]; T477N (mutation shows positive effects for the hydrolysis reaction of pullulanase) [Wang 2017]
Cloning in Pullulanibacillus naganoensis: expression in Bacillus subtilis [Song 2016]; expression of wild-type and mutant enzymes in Escherichia coli BL21 (DE3) cells [Wang 2018b]; expression in Escherichia coli BL21(DE3) [Wang 2017]
Application in Pullulanibacillus naganoensis: synthesis (recombinant expression of PulB in Bacillus subtilis is increased by stronger constitutive promoter P43 and use of strain WB600 instread of WB800. Extracellular pullulanase activity reaches up to 24.5 U/ml) [Song 2016]
Names used in Pullulanibacillus naganoensis: PulB [Song 2016]; BNPulA324 [Wang 2017]

Protein in Priestia megaterium: A0A173DUJ5 [Yang 2017]
Substrates and products in Priestia megaterium: amylopectin + H2O -> maltotriose + maltotetraose + maltopentaose + maltohexaose (28% of the activity compared to pullulan, the enzyme hydrolyzes amylopectin to release mainly maltotriose, maltotetraose, maltopentaose and maltohexaose, and their contents reach to 0.0044, 0.0068, 0.0073, 0.025 and 0.035 mg/ml, respectively, after 2 h incubation) [Yang 2017]; the enzyme does not show activity towards amylose, maltoheptaose, maltohexaose, maltopentaose and maltotetraose [Yang 2017]; pullulan + H2O -> maltotriose + ? (the enzyme hydrolyzes pullulan to yield mainly maltotriose, more than 95%) [Yang 2017]
KM in Priestia megaterium: for pullulan (Km-value: 3.3 mg/ml, pH 6.5, 55°C) [Yang 2017]; for amylopectin (Km-value: 3.6 mg/ml, pH 6.5, 55°C) [Yang 2017]
Subunits in Priestia megaterium: x * 112000, SDS-PAGE [Yang 2017]; x * 106063, calculated from sequence [Yang 2017]
Molecular weight in Priestia megaterium: 106063 Da (calculated from sequence) [Yang 2017]; 112000 Da (SDS-PAGE) [Yang 2017]
pH optimum in Priestia megaterium: 6.5 [Yang 2017]
pH range in Priestia megaterium: 6-9 (pH 6.0: about 45% of maximal activity, pH 9.0: about 25% of maximal activity) [Yang 2017]
Temperature optimum in Priestia megaterium: 55 °C [Yang 2017]
Temperature range in Priestia megaterium: 40-60 °C (40°C: about 35% of maximal activity, 60°C: about 25% of maximal activity) [Yang 2017]
pI in Priestia megaterium: 7.7 (calculated from sequence) [Yang 2017]
pH stability in Priestia megaterium: 6.5-8.5 (30 min, enzyme retains more than 85% of its original activity) [Yang 2017]
Thermal stability in Priestia megaterium: 40 °C (stable below) [Yang 2017]
Cloning in Priestia megaterium: heterologously expressed in Escherichia coli [Yang 2017]
Names used in Priestia megaterium: BmPul [Yang 2017]

Protein in Thermococcus siculi: B6SED6 [Jiao 2011]
Substrates and products in Thermococcus siculi: amylopullulanases (type II pullulanases) are able to degrade both the alpha-1,6 and alpha-1,4 glucosidic bonds of starch [Jiao 2011]; pullulan + H2O -> ? [Jiao 2011]
Localisation in Thermococcus siculi: extracellular [Jiao 2011]
Subunits in Thermococcus siculi: x * 148600, calculated from amino acid sequence [Jiao 2011]
Molecular weight in Thermococcus siculi: 148600 Da (x * 148600, calculated from amino acid sequence) [Jiao 2011]
pH optimum in Thermococcus siculi: 5 (optimum pH for amylase activity) [Jiao 2011]; 6 (optimum pH for pullulanase activity) [Jiao 2011]
Temperature optimum in Thermococcus siculi: 95 °C (temperature optimum for both amylase and pullulanase activities) [Jiao 2011]
pH stability in Thermococcus siculi: 5-6.5 (after incubation at 95°C for 4 h in a pH range from 5.0 to 6.5, the residual pullulanase and amylase activities of the enzyme are above 90% of the maximum activity) [Jiao 2011]
Thermal stability in Thermococcus siculi: 80-110 °C (the pullulanase shows 96%, 91%, 70%, and 50% of the maximum activity at 80, 90, 100 and 110°C, respectively. The residual total activities of the amylopullulanase-MalE fusion protein and the hydrolytic domain of the amylopullulanase are both 89% after incubation at 100°C for 1 h) [Jiao 2011]
Cloning in Thermococcus siculi: expressed in Escherichia coli BL21(DE3) cells [Jiao 2011]
Purification in Thermococcus siculi: ammonium sulfate precipitation, DEAE-52 column chromatography, TSK G2000 SWXL column chromatography, and Sephadex G-100 gel filtration [Jiao 2011]
Application in Thermococcus siculi: industry (the acidic thermoactive amylopullulanase-MalE fusion protein and the hydrolytic domain of the amylopullulanase can be employed for industrial saccharification of starch) [Jiao 2011]
Names used in Thermococcus siculi: amylopullulanase [Jiao 2011]; Apu [Jiao 2011]; pullulan-6-glucanohydrolase [Jiao 2011]; type II pullulanase [Jiao 2011]

References:
[Pugsley 1986] Pugsley, A.P.; Chapon, C.; Schwartz, M. Extracellular pullulanase of Klebsiella pneumoniae is a lipoprotein (1986), J. Bacteriol., 166, 1083-1088.
[Michaelis 1985] Michaelis, S.; Chapon, C.; d'Enfert, C.; Pugsley, A.P.; Schwartz, M. Characterization and expression of the structural gene for pullulanase, a maltose-inducible secreted protein of Klebsiella pneumoniae (1985), J. Bacteriol., 164, 633-638.
[Takasaki 1976] Takasaki, Y. Purification and enzymatic properties of beta-amylase and pullulanase from Bacillus cereus var. mycoides (1976), Agric. Biol. Chem., 40, 1523-1530.
[Kornacker 1989] Kornacker, M.G.; Pugsley, A.P. Molecular characterization of pulA and its product, pullulanase, a secreted enzyme of Klebsiella pneumoniae UNF5023 (1989), Mol. Microbiol., 4, 73-85.
[Yamashita 1992] Yamashita, M.; Nakagawa, A.; Katsuragi, N.; Murooka, Y. Role of lipid modification on a starch-debranching enzyme, Klebsiella pullulanase: comparison of properties of lipid-modified and unmodified pullulanases (1992), Mol. Microbiol., 6, 389-394.
[Kim 1996] Kim, C.H.; Nashiru, O.; Ko, J.H. Purification and biochemical characterization of pullulanase type I from Thermus caldophilus GK-24 (1996), FEMS Microbiol. Lett., 138, 147-152.
[Malle 2006] Malle,D.; Itoh, T.; Hashimoto, W.; Murata, K.; Utsumi, S.; Mikami, B. Overexpression, purification and preliminary X-ray analysis of pullulanase from Bacillus subtilis strain 168 (2006), Acta Crystallogr. Sect. F, 62, 381-384.
[Mikami 2006] Mikami, B.; Iwamoto, H.; Malle, D.; Yoon, H.J.; demirkan-Sarikaya, E.; Mezaki, Y.; Katsuya, Y. Crystal structure of pullulanase: evidence for parallel binding of oligosacchjarides in the active site (2006), J. Mol. Biol., 359, 690-707.
[Nair 2006] Nair, S.U.; Singhal, R.S.; Kamat, M.Y. Enhanced production of thermostable pullulanase type 1 using Bacillus cereus FDTA 13 and its mutant (2006), Food Technol. Biotechnol., 44, 275-282.
[Wu 2010] Wu, S.; Kim, J.; Zhou, C.; Jin, Z.; Tong, Q. Estimation of pullulan by hydrolysis with pullulanase (2010), Biotechnol. Lett., 32, 11143-1145.
[Wu 2009] Wu, S.; Chen, H.; Tong, Q.; Xu, X.; Jin, Z. Preparation of maltotriose by hydrolyzing of pullulan with pullulanase (2009), Eur. Food Res. Technol., 229, 821-824.
[Shim 2009] Shim, J.H.; Park, J.T.; Hong, J.S.; Kim, K.W.; Kim, M.J.; Auh, J.H.; Kim, Y.W.; Park, C.S.; Boos, W.; Kim, J.W.; Park, K.H. Role of maltogenic amylase and pullulanase in maltodextrin and glycogen metabolism of Bacillus subtilis 168 (2009), J. Bacteriol., 191, 4835-4844.
[Lin 2011] Lin, F.P.; Ma, H.Y.; Lin, H.J.; Liu, S.M.; Tzou, W.S. Biochemical characterization of two truncated forms of amylopullulanase from Thermoanaerobacterium saccharolyticum NTOU1 to identify its enzymatically active region (2011), Appl. Biochem. Biotechnol., 165, 1047-1056.
[Jiao 2011] Jiao, Y.L.; Wang, S.J.; Lv, M.S.; Xu, J.L.; Fang, Y.W.; Liu, S. A GH57 family amylopullulanase from deep-sea Thermococcus siculi: expression of the gene and characterization of the recombinant enzyme (2011), Curr. Microbiol., 62, 222-228.
[Kang 2011] Kang, J.; Park, K.; Choi, K.; Park, C.; Kim, G.; Kim, D.; Cha, J. Molecular cloning and biochemical characterization of a heat-stable type I pullulanase from Thermotoga neapolitana (2011), Enzyme Microb. Technol., 48, 260-266.
[Choi KH 2015] Choi KH, Cha J. Membrane-bound amylopullulanase is essential for starch metabolism of Sulfolobus acidocaldarius DSM639 (2015), Extremophiles, 19, 909-920.
[Rajaei 2015] Rajaei, S.; Noghabi, K.A.; Sadeghizadeh, M.; Zahiri, H.S. Characterization of a pH and detergent-tolerant, cold-adapted type I pullulanase from Exiguobacterium sp. SH3 (2015), Extremophiles, 19, 1145-1155.
[Song 2016] Song, W.; Nie, Y.; Mu, X.Q.; Xu, Y. Enhancement of extracellular expression of Bacillus naganoensis pullulanase from recombinant Bacillus subtilis: Effects of promoter and host (2016), Protein Expr. Purif., 124, 23-31.
[Zou 2016] Zou, C.; Duan, X.; Wu, J. Magnesium ions increase the activity of Bacillus deramificans pullulanase expressed by Brevibacillus choshinensis (2016), Appl. Microbiol. Biotechnol., 100, 7115-7123 .
[Yang 2017] Yang, S.; Yan, Q.; Bao, Q.; Liu, J.; Jiang, Z. Expression and biochemical characterization of a novel type I pullulanase from Bacillus megaterium (2017), Biotechnol. Lett., 39, 397-405 .
[Li 2018b] Li, J.X.; Wang, S.Q.; Du, Q.S.; Wei, H.; Li, X.M.; Meng, J.Z.; Wang, Q.Y.; Xie, N.Z.; Huang, R.B.; Chou, K.C. Simulated protein thermal detection (SPTD) for enzyme thermostability study and an application example for pullulanase from Bacillus deramificans (2018), Curr. Pharm. Des., 24, 4023-4033 .
[Wang 2018b] Wang, X.; Nie, Y.; Xu, Y. Improvement of the activity and stability of starch-debranching pullulanase from Bacillus naganoensis via tailoring of the active sites lining the aatalytic pocket (2018), J. Agric. Food Chem., 66, 13236-13242 .
[Shehata 2016] Shehata, A.; Darwish, D.; Masoud, H. Extraction, purification and characterization of endo-acting pullulanase type I from white edible mushrooms (2016), J. Appl. Pharm. Sci., 6, 147-152 .
[Wang 2017] Wang, Q.Y.; Xie, N.Z.; Du, Q.S.; Qin, Y.; Li, J.X.; Meng, J.Z.; Huang, R.B. Active hydrogen bond network (AHBN) and applications for improvement of thermal stability and pH-sensitivity of pullulanase from Bacillus naganoensis (2017), PLoS ONE, 12, e0169080 .